Pathway: lipid IV(A) biosynthesis
Organism: Chlorobium luteolum (strain DSM 273 / BCRC 81028 / 2530) (Pelodictyon luteolum)

Class: Glycolipid biosynthesis

Sub-pathway: lipid IV(A) from (3R)-3-hydroxytetradecanoyl-[acyl-carrier-protein] and UDP-N-acetyl-alpha-D-glucosamine
Step 6 of 6: Tetraacyldisaccharide 4'-kinase, gene lpxK (Plut_1655), UniProt Q3B2C2, EC 2.7.1.130
  a lipid A disaccharide + ATP = a lipid IVA + ADP + H(+) [RHEA:67840]
  Function: Transfers the gamma-phosphate of ATP to the 4'-position of a tetraacyldisaccharide 1-phosphate intermediate (termed DS-1-P) to form tetraacyldisaccharide 1,4'-bis-phosphate (lipid IVA).
  Evidence for the pathway: by sequence model
